Organism: Mus musculus
Source: CORUM
Cell line: NIH 3T3 cells
Purification: molecular sieving; anti tag coimmunoprecipitation
Reference: PMID 12588994

Subunits (2):
- Ccnd1 (cyclin D1): G1/S-specific cyclin-D1
- Cdk4 (cyclin dependent kinase 4): Cyclin-dependent kinase 4

Complex: Ccnd1-Cdk4 complex
Synonyms: CycD1-Cdk4 complex
Functions: mitotic cell cycle; regulation of cell cycle
